Decitabine (part 2 of 6)
Homo sapiens, Comparative Toxicogenomics Database, MeSH D000077209

- [Decitabine results in decreased methylation of ALX4 gene] which results in increased expression of ALX4 mRNA (PMID 24037716, 24037716)
- TP53 protein affects the reaction [Decitabine results in decreased expression of AMH mRNA] (PMID 19363521)
- [Decitabine co-treated with trichostatin A] results in increased expression of ANGPTL4 mRNA (PMID 21489049)
- Decitabine inhibits the reaction [Smoke results in decreased expression of ANKRD10 mRNA] (PMID 21095227)
- Decitabine inhibits the reaction [Smoke results in decreased expression of ANKRD30B mRNA] (PMID 21095227)
- Decitabine promotes the reaction [Phenylbutyrates results in increased expression of ANPEP protein] (PMID 15946563)
- [Decitabine co-treated with Vorinostat] affects the expression of ANXA2 mRNA (PMID 17330099)
- [trichostatin A co-treated with Decitabine] results in increased expression of ANXA2 protein (PMID 19294695)
- [Decitabine co-treated with Vorinostat] affects the expression of ANXA4 mRNA (PMID 17330099)
- [Decitabine co-treated with Vorinostat] affects the expression of ANXA5 mRNA (PMID 17330099)
- [Decitabine co-treated with Vorinostat] affects the expression of ANXA6 mRNA (PMID 17330099)
- Decitabine inhibits the reaction [Smoke results in decreased expression of AP1M2 mRNA] (PMID 21095227)
- TP53 protein affects the reaction [Decitabine affects the expression of APAF1 mRNA] (PMID 17133271)
- [Decitabine co-treated with trichostatin A] affects the expression of APOD mRNA (PMID 16865689)
- [trichostatin A co-treated with Decitabine] results in increased expression of AR mRNA (PMID 18092350)
- [[Decitabine co-treated with trichostatin A] affects the methylation of ARHGAP27 promoter] which affects the expression of ARHGAP27 mRNA (PMID 18803327, 18803327)
- [[Decitabine co-treated with trichostatin A] affects the methylation of ARHGEF16 promoter] which affects the expression of ARHGEF16 mRNA (PMID 18803327, 18803327)
- [Decitabine co-treated with Vorinostat] affects the expression of ASMTL mRNA (PMID 17330099)
- ATM protein affects the reaction [Decitabine results in increased expression of H2AX protein] (PMID 17991895)
- ATM protein affects the susceptibility to Decitabine (PMID 17991895)
- [Decitabine co-treated with Vorinostat] affects the expression of ATP1B1 mRNA (PMID 17330099)
- Decitabine inhibits the reaction [VHL mutant form results in decreased expression of ATP1B1 mRNA] (PMID 24452105)
- Decitabine inhibits the reaction [VHL mutant form results in increased methylation of ATP1B1 promoter] (PMID 24452105)
- [Decitabine co-treated with trichostatin A] affects the expression of ATP1B2 mRNA (PMID 16865689)
- [trichostatin A co-treated with Decitabine] results in increased expression of ATP5F1B protein (PMID 19294695)
- ATR protein affects the reaction [Decitabine results in increased expression of TP53 protein] (PMID 17977830)
- Decitabine promotes the reaction [ATR protein results in increased phosphorylation of TP53 protein] (PMID 17977830)
- RPA1 protein affects the reaction [Decitabine results in increased activity of ATR protein] (PMID 17977830)
- [Decitabine results in decreased methylation of AXL gene] which results in increased expression of AXL (PMID 18522535)
- Decitabine inhibits the reaction [trichostatin A results in increased expression of AZGP1 mRNA] (PMID 18978557)
- [Decitabine co-treated with trichostatin A] results in decreased expression of AZI2 mRNA (PMID 17891453)
- TP53 protein affects the reaction [Decitabine results in decreased expression of BAG2 mRNA] (PMID 19363521)
- [Decitabine affects the methylation of BAX gene] affects the reaction [TP53 protein results in increased expression of BAX mRNA] (PMID 18608210, 18608210)
- [Decitabine co-treated with epigallocatechin gallate] affects the expression of BAX mRNA (PMID 18250043)
- [Valproic Acid co-treated with Decitabine co-treated with TNFSF10 protein] results in increased activity of BAX protein (PMID 21771726)
- [Decitabine affects the methylation of BBC3 gene] which affects the expression of BBC3 mRNA (PMID 18573879, 18573879)
- [Decitabine affects the methylation of BBC3 gene] which affects the expression of BBC3 protein (PMID 18573879, 18573879)
- [Decitabine co-treated with epigallocatechin gallate] affects the expression of BCL2 mRNA (PMID 18250043)
- Decitabine inhibits the reaction [Estradiol affects the expression of BCL2 mRNA] (PMID 22082530)
- Decitabine inhibits the reaction [tetraethoxysilane analog results in increased methylation of BCL2 promoter] (PMID 27362941)
- [Decitabine co-treated with Depsipeptides] results in decreased expression of BCL2L1 mRNA (PMID 17064661)
- Decitabine inhibits the reaction [sodium arsenite results in increased expression of BECN1 protein] (PMID 19577553)
- [Valproic Acid co-treated with Decitabine] results in increased cleavage of BID protein (PMID 21771726)
- [Decitabine co-treated with Depsipeptides] results in increased expression of BIK mRNA (PMID 17064661)
- Decitabine inhibits the reaction [Smoke results in decreased expression of BIK mRNA] (PMID 21095227)
- Depsipeptides promotes the reaction [Decitabine results in increased expression of BIK protein] (PMID 17064661)
- Decitabine inhibits the reaction [trichostatin A results in decreased expression of BIRC5 mRNA] (PMID 18718068)
- TP53 protein affects the reaction [Decitabine results in decreased expression of BIRC5 mRNA] (PMID 19363521)
- TP53 protein affects the reaction [Decitabine results in decreased expression of BIRC5 protein] (PMID 19363521)
- Decitabine inhibits the reaction [aristolochic acid I results in decreased expression of BLCAP mRNA] (PMID 29655784)
- Decitabine inhibits the reaction [aristolochic acid I results in decreased expression of BLCAP protein] (PMID 29655784)
- [Decitabine co-treated with Depsipeptides] results in increased expression of BMF mRNA (PMID 17064661)
- [Decitabine co-treated with trichostatin A] results in increased expression of BMI1 mRNA (PMID 17185465)
- [Decitabine co-treated with trichostatin A] results in increased expression of BMI1 protein (PMID 17185465)
- [Decitabine affects the methylation of BMP2 promoter] which affects the expression of BMP2 protein (PMID 16314833, 16314833)
- [Decitabine affects the methylation of BMP6 promoter] which affects the expression of BMP6 mRNA (PMID 18688853, 18688853)
- [Decitabine results in decreased methylation of BNIP3 promoter] which results in increased expression of BNIP3 mRNA (PMID 17195906, 17195906)
- [Decitabine co-treated with trichostatin A] inhibits the reaction [sodium arsenite affects the methylation of BRINP1 promoter] (PMID 18448484)
- Decitabine inhibits the reaction [sodium arsenite affects the methylation of BRINP1 promoter] (PMID 18448484)
- TP53 protein affects the reaction [Decitabine results in decreased expression of BSN mRNA] (PMID 19363521)
- Decitabine inhibits the reaction [HDAC1 protein binds to BUB1B promoter] (PMID 17464181)
- Decitabine inhibits the reaction [MBD2 protein binds to BUB1B promoter] (PMID 17464181)
- IL6 protein inhibits the reaction [Decitabine results in decreased expression of BUD23 mRNA] (PMID 17621267)
- [Decitabine co-treated with trichostatin A] inhibits the reaction [sodium arsenite affects the methylation of C1QTNF6 promoter] (PMID 18448484)
- Decitabine inhibits the reaction [sodium arsenite affects the methylation of C1QTNF6 promoter] (PMID 18448484)
- Decitabine inhibits the reaction [Smoke results in decreased expression of C1S mRNA] (PMID 21095227)
- TP53 protein affects the reaction [Decitabine results in decreased expression of C3ORF62 mRNA] (PMID 19363521)
- [Decitabine co-treated with trichostatin A] results in increased expression of CAGE1 mRNA (PMID 17891453)
- [Decitabine co-treated with Vorinostat] affects the expression of CAPN2 mRNA (PMID 17330099)
- TP53 protein affects the reaction [Decitabine results in decreased expression of CAPN5 mRNA] (PMID 19363521)
- [Decitabine affects the methylation of CASP3 gene] which affects the expression of CASP3 protein (PMID 18649362, 18649362)
- [Decitabine co-treated with Busulfan] results in increased activity of CASP3 protein (PMID 19732952)
- [Decitabine co-treated with trichostatin A] results in increased activity of CASP3 protein (PMID 17019711)
- Decitabine promotes the reaction [Doxorubicin results in increased cleavage of and results in increased activity of CASP3 protein] (PMID 17283156)
- Decitabine promotes the reaction [IFNA2 protein results in increased cleavage of and results in increased activity of CASP3 protein] (PMID 17653094)
- Decitabine promotes the reaction [IFNB1 protein results in increased cleavage of and results in increased activity of CASP3 protein] (PMID 17653094)
- [Valproic Acid co-treated with Decitabine co-treated with TNFSF10 protein] results in increased activity of CASP3 protein (PMID 21771726)
- [Decitabine affects the methylation of CASP7 gene] which affects the expression of CASP7 protein (PMID 18649362, 18649362)
- [Decitabine co-treated with Vorinostat] affects the expression of CASP7 mRNA (PMID 17330099)
- CASP8 mRNA affects the reaction [[Valproic Acid co-treated with Decitabine] results in increased susceptibility to TNFSF10 protein] (PMID 21771726)
- [Decitabine affects the methylation of CASP8 gene] which affects the expression of CASP8 protein (PMID 18649362, 18649362)
- [Decitabine co-treated with Busulfan] results in increased activity of CASP8 protein (PMID 19732952)
- [Decitabine co-treated with IFNG protein] results in increased expression of CASP8 protein (PMID 16607283)
- [[[Decitabine co-treated with IFNG protein] results in increased expression of CASP8 protein] which co-treated with TNFSF10 protein] results in increased activity of CASP8 protein (PMID 16607283)
- [Decitabine co-treated with TNFSF10 protein] results in increased activity of CASP8 protein (PMID 18636160)
- [[Decitabine co-treated with trichostatin A] affects the methylation of CASP8 promoter] which affects the expression of CASP8 mRNA (PMID 18819746, 18819746)
- Decitabine inhibits the reaction [Cadmium Chloride results in decreased expression of CASP8 mRNA] (PMID 25448810)
- [Doxorubicin co-treated with Decitabine] results in increased cleavage of CASP8 protein (PMID 17283156)
- pifithrin inhibits the reaction [[Decitabine co-treated with Busulfan] results in increased activity of CASP8 protein] (PMID 19732952)
- tacedinaline promotes the reaction [Decitabine results in increased expression of CASP8 protein] (PMID 21771726)
- Valproic Acid promotes the reaction [Decitabine results in increased expression of CASP8 mRNA] (PMID 21771726)
- Valproic Acid promotes the reaction [Decitabine results in increased expression of CASP8 protein] (PMID 21771726)
- [Decitabine affects the methylation of CASP9 gene] which affects the expression of CASP9 protein (PMID 18649362, 18649362)
- [Decitabine co-treated with TNFSF10 protein] results in increased activity of CASP9 protein (PMID 18636160)
- pifithrin inhibits the reaction [[Decitabine co-treated with Busulfan] results in increased activity of CASP9 protein] (PMID 19732952)
- [Decitabine co-treated with Depsipeptides] results in decreased expression of CAV1 mRNA (PMID 17064661)
- TP53 protein affects the reaction [Decitabine results in decreased expression of CCDC18 mRNA] (PMID 19363521)
- [Estradiol co-treated with Medroxyprogesterone Acetate co-treated with Bucladesine co-treated with Decitabine] results in increased expression of CCNB1 mRNA (PMID 22534328)
- [Decitabine co-treated with Depsipeptides] results in decreased expression of CCND1 mRNA (PMID 17064661)
- [Decitabine co-treated with Vorinostat] results in decreased expression of CCND1 protein (PMID 17417771)
- Decitabine inhibits the reaction [arsenite results in increased expression of CCND1 protein] (PMID 21040761)
- Decitabine inhibits the reaction [Estradiol results in increased expression of CCND1 mRNA] (PMID 22082530)
- [Estradiol co-treated with Medroxyprogesterone Acetate co-treated with Bucladesine co-treated with Decitabine] affects the expression of CCND1 protein (PMID 22534328)
- [Estradiol co-treated with Medroxyprogesterone Acetate co-treated with Bucladesine co-treated with Decitabine] results in decreased expression of CCND1 mRNA (PMID 22534328)
- TP53 protein affects the reaction [Decitabine results in decreased expression of CCNF mRNA] (PMID 19363521)
- [Decitabine co-treated with TNF protein] results in increased expression of CD14 protein (PMID 19117987)
- Decitabine promotes the reaction [trichostatin A results in increased expression of CD14 mRNA] (PMID 18718068)
- Decitabine inhibits the reaction [Smoke results in decreased expression of CD24 mRNA] (PMID 21095227)
- [Decitabine co-treated with Vorinostat] affects the expression of CD9 mRNA (PMID 17330099)
- CDA protein results in increased degradation of Decitabine (PMID 17616700)
- TP53 protein affects the reaction [Decitabine results in decreased expression of CDC25C mRNA] (PMID 19363521)
- Arsenic Trioxide promotes the reaction [Decitabine results in increased expression of CDH1 mRNA] (PMID 16613325)
- [[Decitabine co-treated with trichostatin A] affects the acetylation of H3-4 protein] which affects the expression of CDH1 mRNA (PMID 18584348)
- Decitabine inhibits the reaction [nickel chloride results in decreased expression of CDH1 mRNA] (PMID 22648416)
- Decitabine inhibits the reaction [Smoke results in decreased expression of CDH1 mRNA] (PMID 21095227)
- Decitabine inhibits the reaction [sodium arsenite results in decreased expression of CDH1 mRNA] (PMID 30191986)
- Decitabine promotes the reaction [Arsenic Trioxide results in increased expression of CDH1 mRNA] (PMID 16613325)
- Decitabine promotes the reaction [Vorinostat results in increased expression of CDH1 mRNA] (PMID 17417771)
- DNMT3A protein affects the reaction [Decitabine results in increased expression of CDH1 mRNA] (PMID 16887905)
- DNMT3B protein affects the reaction [Decitabine results in increased expression of CDH1 protein] (PMID 16887905)
- [Decitabine affects the methylation of CDH13 promoter] which affects the expression of CDH13 mRNA (PMID 18553387, 18553387, 18729198)
- [Decitabine affects the methylation of CDH13 promoter] which affects the expression of CDH13 protein (PMID 18425332, 18425332)
- Decitabine inhibits the reaction [Smoke results in decreased expression of CDH3 mRNA] (PMID 21095227)
- 2-morpholin-4-yl-6-thianthren-1-yl-pyran-4-one inhibits the reaction [Decitabine results in increased expression of CDKN1A protein] (PMID 18223691)
- [4-phenylbutyric acid co-treated with Decitabine] results in increased expression of CDKN1A mRNA (PMID 17210717)
- AZD 6244 promotes the reaction [Decitabine results in increased expression of CDKN1A] (PMID 19422044)
- belinostat promotes the reaction [Decitabine results in increased expression of CDKN1A mRNA] (PMID 19234609)
- belinostat promotes the reaction [Decitabine results in increased expression of CDKN1A protein] (PMID 19234609)
- Caffeine inhibits the reaction [Decitabine results in increased expression of CDKN1A protein] (PMID 18223691)
- [Decitabine affects the expression of DNMT3B protein] which affects the expression of CDKN1A mRNA (PMID 18544619)
- [Decitabine co-treated with trichostatin A] affects the expression of CDKN1A mRNA (PMID 17185465)
- [Decitabine co-treated with trichostatin A] results in increased expression of CDKN1A protein (PMID 17185465)
- Decitabine inhibits the reaction [HDAC1 protein binds to CDKN1A promoter] (PMID 16043219)
- Decitabine inhibits the reaction [Sodium Fluoride results in decreased expression of CDKN1A mRNA] (PMID 31669217)
- Decitabine inhibits the reaction [Sodium Fluoride results in decreased expression of CDKN1A protein] (PMID 31669217)
- Decitabine inhibits the reaction [Sodium Fluoride results in increased methylation of CDKN1A promoter] (PMID 31669217)
- Decitabine promotes the reaction [Resveratrol results in increased expression of CDKN1A mRNA] (PMID 21801466)
- [Decitabine promotes the reaction [TP53 protein binds to CDKN1A promoter]] which results in increased expression of CDKN1A protein (PMID 14722112, 14722112)
- Decitabine promotes the reaction [TP53 protein modified form binds to CDKN1A promoter] (PMID 17977830)
- Decitabine results in increased expression of and affects the localization of CDKN1A protein (PMID 17389721)
- [Decitabine results in increased expression of and affects the localization of CDKN1A protein] which results in increased activity of TP53 protein (PMID 17389721)
- entinostat promotes the reaction [Decitabine results in increased expression of CDKN1A protein] (PMID 18223691)
- [Estradiol co-treated with Medroxyprogesterone Acetate co-treated with Bucladesine co-treated with Decitabine] results in increased expression of CDKN1A mRNA (PMID 22534328)
- Phenylbutyrates promotes the reaction [Decitabine results in increased expression of CDKN1A protein] (PMID 18223691)
- pifithrin inhibits the reaction [Decitabine results in increased expression of CDKN1A protein] (PMID 18223691)
- TP53 affects the reaction [Decitabine results in increased expression of CDKN1A protein] (PMID 14722112)
- TP53 gene mutant form inhibits the reaction [Decitabine results in increased expression of CDKN1A protein] (PMID 14722112)
- TP53 protein affects the reaction [Decitabine results in increased expression of CDKN1A protein] (PMID 18223691)
- TP53 protein modified form affects the reaction [Decitabine results in increased expression of CDKN1A protein] (PMID 17977830)
- TP53 protein promotes the reaction [Decitabine results in increased expression of CDKN1A protein] (PMID 15753979)
- trichostatin A promotes the reaction [Decitabine results in increased expression of CDKN1A mRNA] (PMID 16043219)
- trichostatin A promotes the reaction [Decitabine results in increased expression of CDKN1A protein] (PMID 18223691)
- Valproic Acid promotes the reaction [Decitabine results in increased expression of CDKN1A protein] (PMID 18223691)
- [Decitabine affects the expression of DNMT3B protein] which affects the expression of CDKN1B mRNA (PMID 18544619)
- [Decitabine co-treated with 2-(4-morpholinyl)-8-phenyl-4H-1-benzopyran-4-one co-treated with Sirolimus] results in increased expression of CDKN1B mRNA (PMID 18622747)
- [Decitabine co-treated with trichostatin A] results in increased expression of CDKN1B mRNA (PMID 17185465)
- [Decitabine affects the methylation of CDKN1C promoter] which affects the expression of CDKN1C mRNA (PMID 18454857, 18454857)
- [Vorinostat co-treated with Decitabine] results in increased expression of CDKN1C mRNA (PMID 17417771)
- [4-phenylbutyric acid co-treated with Decitabine] results in increased expression of CDKN2A mRNA (PMID 17210717)
- Arsenic Trioxide promotes the reaction [Decitabine results in increased expression of CDKN2A mRNA] (PMID 16613325)
- [Decitabine affects the methylation of CDKN2A gene] which affects the expression of CDKN2A mRNA (PMID 18410530, 18410530)
- [Decitabine affects the methylation of CDKN2A promoter] which affects the expression of CDKN2A mRNA (PMID 18454857, 18454857, 18813790)
- [Decitabine affects the methylation of H3-4 protein] which affects the methylation of CDKN2A gene (PMID 18410530)
- [[Decitabine co-treated with scriptaid] affects the methylation of CDKN2A promoter] which affects the expression of CDKN2A mRNA (PMID 18813790, 18813790)
- [Decitabine co-treated with trichostatin A] affects the expression of CDKN2A protein (PMID 17019711)
- [Decitabine co-treated with trichostatin A] affects the methylation of CDKN2A promoter (PMID 18069755)
- [[Decitabine co-treated with trichostatin A] affects the methylation of CDKN2A promoter] which affects the expression of CDKN2A mRNA (PMID 18813790, 18813790)
- Decitabine inhibits the reaction [arsenite results in decreased expression of CDKN2A protein] (PMID 21040761)
- Decitabine inhibits the reaction [Cadmium Chloride results in decreased expression of CDKN2A mRNA alternative form] (PMID 25448810)
- Decitabine inhibits the reaction [Cadmium Chloride results in decreased expression of CDKN2A protein] (PMID 17938735)
- Decitabine inhibits the reaction [Cadmium Chloride results in increased methylation of CDKN2A promoter] (PMID 17938735)
- Decitabine inhibits the reaction [Sodium Fluoride results in decreased expression of CDKN2A mRNA] (PMID 30259626)
- Decitabine inhibits the reaction [Sodium Fluoride results in decreased expression of CDKN2A protein] (PMID 30259626)
- Decitabine inhibits the reaction [Sodium Fluoride results in increased methylation of CDKN2A promoter] (PMID 30259626)
- Decitabine promotes the reaction [Arsenic Trioxide results in increased expression of CDKN2A mRNA] (PMID 16613325)
- [Decitabine results in decreased methylation of CDKN2A promoter] which results in increased expression of CDKN2A mRNA (PMID 16613325, 16613325, 17195906)
- HSPA9 protein promotes the reaction [Decitabine results in increased expression of CDKN2A protein] (PMID 17389721)
- Hydroxyurea inhibits the reaction [Decitabine results in decreased methylation of CDKN2A gene] (PMID 17686055)
- PEX19 protein promotes the reaction [Decitabine results in increased expression of CDKN2A protein] (PMID 17389721)
- [Decitabine affects the methylation of CDKN2B promoter] which affects the expression of CDKN2B mRNA (PMID 18704418, 18704418)
- Decitabine promotes the reaction [trichostatin A results in increased expression of CDKN2B mRNA] (PMID 18718068)
- [Decitabine co-treated with CDX2 protein] results in increased expression of KRT20 mRNA (PMID 18845559)
- [Decitabine co-treated with CDX2 protein] results in increased expression of RETNLB mRNA (PMID 18845559)
- [Decitabine co-treated with CDX2 protein] results in increased expression of SLC26A3 mRNA (PMID 18845559)
- [Decitabine co-treated with CDX2 protein] results in increased expression of SLC9A2 mRNA (PMID 18845559)
- [Decitabine results in decreased methylation of CDX2 mRNA] which results in increased expression of CDX2 mRNA (PMID 16990345)
- Methyl Methanesulfonate inhibits the reaction [Decitabine results in increased expression of CDX2 mRNA] (PMID 16990345)
- trichostatin A promotes the reaction [Decitabine results in increased expression of CDX2 mRNA] (PMID 16990345)
- [Decitabine affects the methylation of CEBPD promoter] which affects the expression of CEBPD mRNA (PMID 17234736, 17234736)
- TP53 protein affects the reaction [Decitabine results in decreased expression of CENPF mRNA] (PMID 19363521)
- TP53 protein affects the reaction [Decitabine results in decreased expression of CEP57 mRNA] (PMID 19363521)
- CES1 protein results in increased abundance of Decitabine (PMID 18499340)
- [Decitabine affects the methylation of CHD6 promoter] which affects the expression of CHD6 mRNA (PMID 18577749, 18577749)
- Decitabine promotes the reaction [SP1 protein binds to CIDEA promoter] (PMID 18033804)
- Decitabine promotes the reaction [SP3 protein binds to CIDEA promoter] (PMID 18033804)
- Decitabine promotes the reaction [IFNG protein results in increased expression of CIITA mRNA] (PMID 16650406)
- Decitabine inhibits the reaction [Smoke results in decreased expression of CLDN23 mRNA] (PMID 21095227)
- [Decitabine co-treated with trichostatin A] inhibits the reaction [MBD2 protein binds to CLDN3 promoter] (PMID 17986852)
- [Decitabine co-treated with trichostatin A] promotes the reaction [SP1 protein binds to CLDN3 promoter] (PMID 17986852)
- [Decitabine co-treated with trichostatin A] promotes the reaction [SP3 protein binds to CLDN3 promoter] (PMID 17986852)
- Decitabine inhibits the reaction [MBD2 protein binds to CLDN3 promoter] (PMID 17986852)
- Decitabine promotes the reaction [SP1 protein binds to CLDN3 promoter] (PMID 17986852)
- Decitabine promotes the reaction [SP3 protein binds to CLDN3 promoter] (PMID 17986852)
- trichostatin A promotes the reaction [Decitabine results in increased expression of CLDN3 mRNA] (PMID 17986852)
- trichostatin A promotes the reaction [Decitabine results in increased expression of CLDN3 protein] (PMID 17986852)
- Decitabine inhibits the reaction [Smoke results in decreased expression of CLDN7 mRNA] (PMID 21095227)
- Decitabine inhibits the reaction [Smoke results in decreased expression of CLIC6 mRNA] (PMID 21095227)
- belinostat promotes the reaction [Decitabine results in increased expression of CLU mRNA] (PMID 19234609)
- belinostat promotes the reaction [Decitabine results in increased expression of CLU protein] (PMID 19234609)
- [Decitabine co-treated with Depsipeptides] results in increased expression of CLU mRNA (PMID 17064661)
- TP53 protein affects the reaction [Decitabine results in decreased expression of CNTRL mRNA] (PMID 19363521)
- Decitabine inhibits the reaction [tobacco tar results in decreased expression of COL22A1 mRNA] (PMID 19559774)
- Decitabine inhibits the reaction [Smoke results in decreased expression of COL4A6 mRNA] (PMID 21095227)
- Decitabine inhibits the reaction [Smoke results in decreased expression of COL5A2 mRNA] (PMID 21095227)
- Decitabine inhibits the reaction [Smoke results in decreased expression of COMMD10 mRNA] (PMID 21095227)
